Negative regulation of (Binding of G alpha i-GTP and adenylate cyclase) ( GPCR signaling (G alpha i) )

Organism: Homo sapiens
Source: INOH (Pathway Commons 12) MI0025188

PMID: 14734786

Child pathways:
- Adenylate cyclase activation signaling ( GPCR signaling (G alpha i) )

Participating genes (sub-pathways included) (11): ADCY1, ADCY10, ADCY2, ADCY3, ADCY4, ADCY5, ADCY6, ADCY7, ADCY8, ADCY9, GNAS